Organism: Escherichia coli K-12 MG1655
Source: RegulonDB 14.5
Location: 1105414-1107776, forward strand
Promoter sequences: the transcription start is the capital letter

Genes in order:
1. ymdA (b1044): uncharacterized protein YmdA
2. ymdB (b1045): 2'-O-acetyl-ADP-ribose deacetylase, regulator of RNase III activity
3. clsC (b1046): cardiolipin synthase C

Transcription units:
- ymdA, from promoter ymdAp, start -213 from ymdA, sequence accctttcattgcctgctaatcaacccattgctttgacgaagttgagtttaaatatttccCcggacgatcgggtgaaaata. Strong evidence, PMID 28582517.
- ymdB, clsC, from promoter ymdBp, start -17 from ymdB, sequence gttgctgagcagaaaaatgcgatttaaccaaaaagcctgctgtacacttaagaaacaagaAggtgtaaggaggcgttatga. Strong evidence, PMID 28582517.
- clsC, from promoter clsCp, start -63 from clsC, sequence taaaaaccgtttcagaatttattacccgtcacgctttacccgaacaggtatactttgtctGttatgatgaagaaaacgccc. Strong evidence, PMID 28582517.
- ymdA, ymdB, clsC, from promoter ymdAp, start -213 from ymdA, sequence accctttcattgcctgctaatcaacccattgctttgacgaagttgagtttaaatatttccCcggacgatcgggtgaaaata; activated by FlhDC. Strong evidence, PMID 28582517.
- ymdB, from promoter ymdBp, start -17 from ymdB, sequence gttgctgagcagaaaaatgcgatttaaccaaaaagcctgctgtacacttaagaaacaagaAggtgtaaggaggcgttatga. Strong evidence, PMID 28582517.
- ymdA, ymdB, from promoter ymdAp, start -213 from ymdA, sequence accctttcattgcctgctaatcaacccattgctttgacgaagttgagtttaaatatttccCcggacgatcgggtgaaaata. Strong evidence, PMID 28582517.

Operon: ymdAB-clsC
